A KEGG ortholog group

[Diseases]
Hereditary sensory and autonomic neuropathy (H00265)

[Functional classification]
KEGG Orthology (KO) > Brite Hierarchies > Protein families: genetic information processing > Membrane trafficking
Membrane trafficking > Autophagy > Autophagosome formation proteins > Atg8 conjugation proteins
Membrane trafficking > Autophagy > ER-phagy > ER-phagy recepters

The ortholog described above: reticulophagy regulator
KEGG ortholog K23880
Symbol: RETREG

[Genes in model organisms]
Homo sapiens (human): RETREG3, RETREG1, RETREG2
Mus musculus (house mouse): Retreg2, Retreg1, Retreg3
Drosophila melanogaster (fruit fly): CG12576
Rattus norvegicus (rat): Retreg3, Retreg2, Retreg1
Danio rerio (zebrafish): retreg1, retreg2, retreg3

[References]
Khaminets A et al. Regulation of endoplasmic reticulum turnover by selective autophagy. Nature 522:354-8 (2015) doi:10.1038/nature14498
Wang JL et al. Novel genes FAM134C, C3orf10 and ENOX1 are regulated by NRF-1 and differentially regulate neurite outgrowth in neuroblastoma cells and hippocampal neurons. Gene 529:7-15 (2013) doi:10.1016/j.gene.2013.08.006
